Organism: Homo sapiens

Regulation collected from pathway and interaction resources:
1. ATR (Serine/threonine-protein kinase ATR) acts on [this gene product] [HPRD, PhosphoPoint, SPIKE; PMID 14657349, 21285353, 17478428]
2. CHEK2 (Serine/threonine-protein kinase Chk2) acts on [this gene product] [BioGRID, HPRD, PhosphoPoint, SPIKE; PMID 15647386, 12447371, 16189514]
3. E2F4 (Transcription factor E2F4) activates [this gene product] [ACSN, SPIKE; PMID 11799067, 18319725]
4. ATM (Serine-protein kinase ATM) acts on [this gene product] [SPIKE; PMID 17525332]
5. MYC (Myc proto-oncogene protein) activates [this gene product] [SPIKE; PMID 17093053]
6. TP53 (Cellular tumor antigen p53) activates [this gene product] [SPIKE, Wang; PMID 12209975]
7. Signalling regulators without a cited paper, each activates [this gene product]: JUN [Wang]
8. MYC (Myc proto-oncogene protein) induces transcription of [this gene product] [RegNetwork, TFactS, TRED, DoRothEA confidence A; PMID 11983916, 12808131]
9. TP53 (Cellular tumor antigen p53) induces transcription of [this gene product] [DoRothEA-A, DoRothEA-reviews, ExTRI, HTRI, HTRIdb, RegNetwork, TRED, DoRothEA confidence A; PMID 11350971, 8630028]
10. DNMT1 (DNA (cytosine-5)-methyltransferase 1) induces transcription of [this gene product] [ARACNe-GTEx, TRRUST, DoRothEA confidence A; PMID 16473673]
11. FOSB+JUN complex induces transcription of [this gene product] [ExTRI, NTNU.Curated; PMID 14500826]
12. FOSB+JUNB complex induces transcription of [this gene product] [ExTRI, NTNU.Curated; PMID 14500826]
13. FOSB+JUND complex induces transcription of [this gene product] [ExTRI, NTNU.Curated; PMID 14500826]
14. FOSL1+JUN complex induces transcription of [this gene product] [ExTRI, NTNU.Curated; PMID 14500826]
15. FOSL1+JUNB complex induces transcription of [this gene product] [ExTRI, NTNU.Curated; PMID 14500826]
16. FOSL1+JUND complex induces transcription of [this gene product] [ExTRI, NTNU.Curated; PMID 14500826]
17. FOSL2+JUN complex induces transcription of [this gene product] [ExTRI, NTNU.Curated; PMID 14500826]
18. FOSL2+JUNB complex induces transcription of [this gene product] [ExTRI, NTNU.Curated; PMID 14500826]
19. FOSL2+JUND complex induces transcription of [this gene product] [ExTRI, NTNU.Curated; PMID 14500826]
20. FOS+JUN complex induces transcription of [this gene product] [ExTRI, NTNU.Curated; PMID 14500826]
21. FOS+JUNB complex induces transcription of [this gene product] [ExTRI, NTNU.Curated; PMID 14500826]
22. FOS+JUND complex induces transcription of [this gene product] [ExTRI, NTNU.Curated; PMID 14500826]
23. JUN complex induces transcription of [this gene product] [ExTRI, NTNU.Curated; PMID 14500826]
24. JUN (Transcription factor Jun) induces transcription of [this gene product] [NTNU.Curated; PMID 14500826]
25. JUNB complex induces transcription of [this gene product] [ExTRI, NTNU.Curated; PMID 14500826]
26. JUNB+JUND complex induces transcription of [this gene product] [ExTRI, NTNU.Curated; PMID 14500826]
27. JUND complex induces transcription of [this gene product] [ExTRI, NTNU.Curated; PMID 14500826]
28. JUN+JUNB complex induces transcription of [this gene product] [ExTRI, NTNU.Curated; PMID 14500826]
29. JUN+JUND complex induces transcription of [this gene product] [ExTRI, NTNU.Curated; PMID 14500826]
30. MBD2 (Methyl-CpG-binding domain protein 2) induces transcription of [this gene product] [TRRUST, DoRothEA confidence D; PMID 15526354]
31. NF1 (Neurofibromin) regulates transcription of [this gene product] [TRRUST; PMID 19639020]
32. Transcription factors without a cited paper, each regulates transcription of [this gene product]: E2F4 [PAZAR, RegNetwork, TRED, DoRothEA confidence A]
33. hsa-miR-21 targets the mRNA of [this gene product] [miRTarBase; PMID 21047769, 21078976, 22806311, 23861444]
34. hsa-miR-155-5p targets the mRNA of [this gene product] [miRTarBase; PMID 20351277]
35. hsa-miR-15a-5p targets the mRNA of [this gene product] [miRecords; PMID 18362358]
36. hsa-miR-16 targets the mRNA of [this gene product] [miRecords; PMID 18362358]
37. Small molecules without a cited paper, each acts on [this gene product]: 31703 [CancerDrugsDB]
38. Binding partners, no direction known: BRCA1 [HINT, Lit-BM-17, SPIKE; PMID 10783165, 11498787, 15886699, 16260778, 16713569]; ERCC1+ERCC4 [SPIKE; PMID 14706347]; EXO1 [BioGRID, ELM, HINT, HPRD, Lit-BM-17, SPIKE; PMID 10856833, 9788596, 35166826, 11427529, 11429708, 14676842, 19015241, 22222486, 33961781, 16189514, 18157157]; MAX [HPRD, Lit-BM-17, SPIKE; PMID 12584560, 25241761, 16189514]; MCM9 [ELM, HINT; PMID 26300262, 33961781, 34591612]; MLH1 [BioGRID, Lit-BM-17; PMID 11948175, 10748159, 10783165, 12799449, 25241761]; MSH3 [BioGRID, DIP, HINT, HPRD, IntAct, SPIKE; PMID 8805365, 16025128, 19377479, 22179786, 10029069, 33961781, 34591612, 8942985, 9774676, 17145710]; MSH6 [BioGRID, DIP, HINT, HPRD, IntAct, Lit-BM-17, SPIKE; PMID 9428522, 19377479, 10029069, 10856833, 17531815, 26496610, 33961781, 34591612, 35271311, 36715327, 7604264, 8942985, 9774676, 25241761, 10748159, 10783165, 14657349, 15064730, 17145710]; PCNA [HPRD, Lit-BM-17, SPIKE; PMID 12171929, 8858149, 15225546, 16189514, 18157157]; SMARCAD1 [BioGRID, ELM, HINT, SPIKE; PMID 35784486, 27037360, 33961781, 34591612, 18675275]; TREX1 [HPRD, SPIKE; PMID 14657349, 16189514]

Intercellular roles and location: intracellular

Target: MSH2
Identifier: P43246
Protein name: DNA mismatch repair protein Msh2